Pathway: biotin biosynthesis
Organism: Aspergillus nidulans (strain FGSC A4 / ATCC 38163 / CBS 112.46 / NRRL 194 / M139) (Emericella nidulans)

Class: Cofactor biosynthesis

Member: 8-amino-7-oxononanoate synthase, gene bioF, UniProt C8V1D1, EC 2.3.1.47
  6-carboxyhexanoyl-[ACP] + L-alanine + H(+) = (8S)-8-amino-7-oxononanoate + holo-[ACP] + CO2 [RHEA:42288] PMID:20713166
  Cofactors: pyridoxal 5'-phosphate
  Function: 8-amino-7-oxononanoate synthase; part of the cluster involved in the biosynthesis of biotin (also known as vitamin B8 or vitamin H), a water-soluble vitamin that functions as a prosthetic group of many carboxylases, such as acetyl-CoA carboxylase and pyruvate carboxylase (PubMed:20713166). Catalyzes the decarboxylative condensation of pimeloyl-[acyl-carrier protein] and L-alanine to produce 8-amino-7-oxononanoate (AON) (By similarity).
  Evidence for the pathway: experimental (PMID:20713166)

Sub-pathway: 7,8-diaminononanoate from 8-amino-7-oxononanoate (SAM route)
Step 1 of 1: Bifunctional dethiobiotin synthetase/adenosylmethionine-8-amino-7-oxononanoate aminotransferase, gene bioDA, UniProt Q5AYI6, EC 6.3.3.3, 2.6.1.62
  (7R,8S)-7,8-diammoniononanoate + CO2 + ATP = (4R,5S)-dethiobiotin + ADP + phosphate + 3 H(+) [RHEA:15805] PMID:20713166
  (8S)-8-amino-7-oxononanoate + S-adenosyl-L-methionine = S-adenosyl-4-methylsulfanyl-2-oxobutanoate + (7R,8S)-7,8-diammoniononanoate [RHEA:16861] PMID:20713166
  Cofactors: Mg(2+), pyridoxal 5'-phosphate
  Location: Mitochondrion matrix
  Evidence for the pathway: curator inference (PMID:20713166)

Sub-pathway: biotin from 7,8-diaminononanoate
Step 1 of 2: Bifunctional dethiobiotin synthetase/adenosylmethionine-8-amino-7-oxononanoate aminotransferase, gene bioDA, UniProt Q5AYI6, EC 6.3.3.3, 2.6.1.62
  (7R,8S)-7,8-diammoniononanoate + CO2 + ATP = (4R,5S)-dethiobiotin + ADP + phosphate + 3 H(+) [RHEA:15805] PMID:20713166
  (8S)-8-amino-7-oxononanoate + S-adenosyl-L-methionine = S-adenosyl-4-methylsulfanyl-2-oxobutanoate + (7R,8S)-7,8-diammoniononanoate [RHEA:16861] PMID:20713166
  Cofactors: Mg(2+), pyridoxal 5'-phosphate
  Location: Mitochondrion matrix
  Function: Bifunctional enzyme; part of the cluster involved in the biosynthesis of biotin (also known as vitamin B8 or vitamin H), a water-soluble vitamin that functions as a prosthetic group of many carboxylases, such as acetyl-CoA carboxylase and pyruvate carboxylase (PubMed:20713166). Catalyzes a mechanistically unusual reaction, the ATP-dependent insertion of CO2 between the N7 and N8 nitrogen atoms of 7,8-diaminopelargonic acid (DAPA) to form an ureido ring (PubMed:20713166). Also catalyzes the transfer of the alpha-amino group from S-adenosyl-L-methionine (SAM) to 7-keto-8-aminopelargonic acid (KAPA) to form 7,8-diaminopelargonic acid (DAPA) (PubMed:20713166). It is the only animotransferase known to utilize SAM as an amino donor (By similarity).
  Evidence for the pathway: curator inference (PMID:20713166)
Step 2 of 2: Biotin synthase, mitochondrial, gene bioB, UniProt Q5AYI7, EC 2.8.1.6
  (4R,5S)-dethiobiotin + (sulfur carrier)-SH + 2 reduced [2Fe-2S]-[ferredoxin] + 2 S-adenosyl-L-methionine = (sulfur carrier)-H + biotin + 2 5'-deoxyadenosine + 2 L-methionine + 2 oxidized [2Fe-2S]-[ferredoxin] [RHEA:22060] PMID:20713166
  Cofactors: [4Fe-4S] cluster, [2Fe-2S] cluster
  Location: Mitochondrion
  Function: Biotin synthase; part of the cluster involved in the biosynthesis of biotin (also known as vitamin B8 or vitamin H), a water-soluble vitamin that functions as a prosthetic group of many carboxylases, such as acetyl-CoA carboxylase and pyruvate carboxylase (PubMed:20713166). Catalyzes the conversion of dethiobiotin (DTB) to biotin by the insertion of a sulfur atom into dethiobiotin via a radical-based mechanism (By similarity).
  Evidence for the pathway: curator inference (PMID:20713166)
